Organism: Homo sapiens
Source: UniProt tissue, tissue

Members (11):
- CD24, CDA, CLEC2D, FCRL2, HCP5, LCP2, LTK, MSC, SELL, TLR10, ZNF43

Category: B-cell lines